Semaphorin 4D activates the MAPK pathway downstream of plexin-B1
Semaphorin 4D activates the MAPK pathway downstream of plexin-B1. Jennifer Aurandt, et al. Biochem J. 2006 Mar 1;394(Pt 2):459-464. PMC1408676, Figure 5

This model represents the known signalling pathways in addition to results in the present paper. DH and PH, Dbl homology and pleckstrin homology domains respectively. MEK, MAPK/ERK kinase.
